# Glycine, serine and threonine metabolism - Homo sapiens (human)
KEGG pathway hsa00260
Organism: Homo sapiens (human) (Eukaryotes > Animals > Mammals > Primates)
Class: Metabolism > Amino acid metabolism

Serine is derived from 3-phospho-D-glycerate, an intermediate of glycolysis, and glycine is derived from serine. Threonine is an essential amino acid, which animals cannot synthesize. In bacteria and plants, threonine is derived from aspartate.

Serine biosynthesis, glycerate-3P => serine (module M00020, complete in this genome)
Step 1: 3-Phospho-D-glycerate <=> 3-Phosphonooxypyruvate. 3-Phospho-D-glycerate + NAD+ <=> 3-Phosphonooxypyruvate + NADH + H+ (R01513, EC 1.1.1.95). Catalysed by D-3-phosphoglycerate dehydrogenase / 2-oxoglutarate reductase: PHGDH (26227).
Step 2: 3-Phosphonooxypyruvate <=> O-Phospho-L-serine. O-Phospho-L-serine + 2-Oxoglutarate <=> 3-Phosphonooxypyruvate + L-Glutamate (R04173, EC 2.6.1.52). Catalysed by phosphoserine aminotransferase: PSAT1 (29968).
Step 3: O-Phospho-L-serine => L-Serine. O-Phospho-L-serine + H2O <=> L-Serine + Orthophosphate (R00582, EC 3.1.3.3). Catalysed by phosphoserine phosphatase: PSPH (5723).

Betaine biosynthesis, choline => betaine (module M00555, complete in this genome)
Step 1: Choline => Betaine aldehyde. Choline + Acceptor <=> Betaine aldehyde + Reduced acceptor (R01025, EC 1.1.99.1). Catalysed by choline dehydrogenase: CHDH (55349).
Step 2: Betaine aldehyde => Betaine. Betaine aldehyde + NAD+ + H2O <=> Betaine + NADH + 2 H+ (R02565, EC 1.2.1.8). Catalysed by aldehyde dehydrogenase family 7 member A1: ALDH7A1 (501). Alternatively: Betaine aldehyde + NADP+ + H2O <=> Betaine + NADPH + 2 H+ (R02566, EC 1.2.1.8). Catalysed by aldehyde dehydrogenase family 7 member A1: ALDH7A1.

Glycine cleavage system (module M00621, complete in this genome)
Step 1: Glycine + Lipoylprotein <=> [Protein]-S8-aminomethyldihydrolipoyllysine + CO2 (R03425, EC 1.4.4.2). Catalysed by glycine cleavage system P protein (glycine dehydrogenase): GLDC (2731).
Step 2: [Protein]-S8-aminomethyldihydrolipoyllysine + Tetrahydrofolate <=> Dihydrolipoylprotein + 5,10-Methylenetetrahydrofolate + Ammonia (R04125, EC 2.1.2.10). Catalysed by glycine cleavage system T protein (aminomethyltransferase): AMT (275).
Step 3: Dihydrolipoylprotein => Lipoylprotein. Dihydrolipoylprotein + NAD+ <=> Lipoylprotein + NADH + H+ (R03815, EC 1.8.1.4). Catalysed by dihydrolipoyl dehydrogenase: DLD (1738).
Step 4: From the substrate of step 2: Glycine + Tetrahydrofolate => Ammonia + 5,10-Methylenetetrahydrofolate. Glycine + Tetrahydrofolate + NAD+ <=> 5,10-Methylenetetrahydrofolate + Ammonia + CO2 + NADH + H+ (R01221, EC 1.4.1.27). Catalysed by glycine cleavage system P protein (glycine dehydrogenase): GLDC; dihydrolipoyl dehydrogenase: DLD; glycine cleavage system T protein (aminomethyltransferase): AMT; glycine cleavage system H protein: GCSH (2653).

Betaine metabolism, animals, betaine => glycine (module M00974, complete in this genome)
Step 1: Betaine => N,N-Dimethylglycine. Betaine + L-Homocysteine <=> N,N-Dimethylglycine + L-Methionine (R02821, EC 2.1.1.5). Catalysed by betaine-homocysteine S-methyltransferase: BHMT (635).
Step 2: N,N-Dimethylglycine => Sarcosine. N,N-Dimethylglycine + Tetrahydrofolate + Electron-transferring flavoprotein <=> Sarcosine + 5,10-Methylenetetrahydrofolate + Reduced electron-transferring flavoprotein (R01565, EC 1.5.8.4). Catalysed by dimethylglycine dehydrogenase: DMGDH (29958).
Step 3: Sarcosine => Glycine. Sarcosine + Tetrahydrofolate + Electron-transferring flavoprotein <=> Glycine + 5,10-Methylenetetrahydrofolate + Reduced electron-transferring flavoprotein (R00611, EC 1.5.8.3). Catalysed by sarcosine dehydrogenase: SARDH (1757).

Cysteine biosynthesis, homocysteine + serine => cysteine (module M00338, complete in this genome)
Step 1: L-Serine + L-Homocysteine => L-Cystathionine. L-Serine + L-Homocysteine <=> L-Cystathionine + H2O (R01290, EC 4.2.1.22). Catalysed by cystathionine beta-synthase: CBS (102724560), CBS (875).
Step 2: L-Cystathionine <=> L-Cysteine. L-Cystathionine + H2O <=> L-Cysteine + Ammonia + 2-Oxobutanoate (R01001, EC 4.4.1.1). Catalysed by cystathionine gamma-lyase: CTH (1491).

Creatine pathway (module M00047, complete in this genome)
Step 1: L-Arginine => Guanidinoacetate. L-Arginine + Glycine <=> L-Ornithine + Guanidinoacetate (R00565, EC 2.1.4.1). Catalysed by glycine amidinotransferase: GATM (2628).
Step 2: Guanidinoacetate => Creatine. S-Adenosyl-L-methionine + Guanidinoacetate <=> S-Adenosyl-L-homocysteine + Creatine (R01883, EC 2.1.1.2). Catalysed by guanidinoacetate N-methyltransferase: GAMT (2593).
Step 3: Creatine => Phosphocreatine. ATP + Creatine <=> ADP + Phosphocreatine (R01881, EC 2.7.3.2). Catalysed by creatine kinase: CKB (1152), CKM (1158), CKMT1B (1159), CKMT2 (1160), CKMT1A (548596).
Step 4: Phosphocreatine => Creatinine. Phosphocreatine <=> Creatinine + Orthophosphate (R07420). Non-enzymatic.

Betaine degradation, bacteria, betaine => pyruvate (module M00975, partly present)
Step 1: Betaine => N,N-Dimethylglycine. Reaction R13016. No gene is listed for this step.
Step 2: N,N-Dimethylglycine => Sarcosine. Reaction R01565 (DMGDH), as in step 2 of module M00974.
Step 3: Sarcosine => Glycine. Sarcosine + H2O + Oxygen <=> Glycine + Formaldehyde + Hydrogen peroxide (R00610, EC 1.5.3.1). Catalysed by sarcosine oxidase / L-pipecolate oxidase: PIPOX (51268).
Step 4: Glycine <=> L-Serine. 5,10-Methylenetetrahydrofolate + Glycine + H2O <=> Tetrahydrofolate + L-Serine (R00945, EC 2.1.2.1). Catalysed by glycine hydroxymethyltransferase: SHMT1 (6470), SHMT2 (6472).
Step 5: L-Serine => Pyruvate. L-Serine <=> Pyruvate + Ammonia (R00220, EC 4.3.1.17, 4.3.1.19). Catalysed by L-serine dehydratase: SDS (10993); L-serine/L-threonine ammonia-lyase: SDS (10993), SDSL (113675).

Further reactions
  Glycine => Glyoxylate. Glycine + H2O + Oxygen <=> Glyoxylate + Ammonia + Hydrogen peroxide (R00366, EC 1.4.3.3). Catalysed by D-amino-acid oxidase: DAO (1610).
  Glycine <=> Sarcosine. S-Adenosyl-L-methionine + Glycine <=> S-Adenosyl-L-homocysteine + Sarcosine (R00367, EC 2.1.1.20). Catalysed by glycine N-methyltransferase: CNPY3-GNMT (107080644), GNMT (27232).
  Glycine <=> L-2-Amino-3-oxobutanoic acid. Acetyl-CoA + Glycine <=> CoA + L-2-Amino-3-oxobutanoic acid (R00371, EC 2.3.1.29). Catalysed by glycine C-acetyltransferase: GCAT (23464).
  Aminoacetone => Methylglyoxal. Aminoacetone + H2O + Oxygen <=> Methylglyoxal + Ammonia + Hydrogen peroxide (R02529, EC 1.4.3.21, 1.4.3.4). Catalysed by monoamine oxidase: MAOA (4128), MAOB (4129); primary-amine oxidase: AOC2 (314), AOC3 (8639).
  Glycine <=> Glyoxylate. Glycine + 2-Oxoglutarate <=> Glyoxylate + L-Glutamate (R00372, EC 2.6.1.44). Catalysed by alanine-glyoxylate transaminase / (R)-3-amino-2-methylpropionate-pyruvate transaminase: AGXT2 (64902); alanine-glyoxylate transaminase / serine-glyoxylate transaminase / serine-pyruvate transaminase: AGXT (189).
  Glycine => 5-Aminolevulinate. Succinyl-CoA + Glycine <=> 5-Aminolevulinate + CoA + CO2 (R00830, EC 2.3.1.37). Catalysed by 5-aminolevulinate synthase: ALAS1 (211), ALAS2 (212).
  L-Threonine => 2-Oxobutanoate. L-Threonine <=> 2-Oxobutanoate + Ammonia (R00996, EC 4.3.1.19). Catalysed by L-serine/L-threonine ammonia-lyase: SDS, SDSL.
  L-Serine <=> Hydroxypyruvate. L-Serine + Pyruvate <=> Hydroxypyruvate + L-Alanine (R00585, EC 2.6.1.51). Catalysed by alanine-glyoxylate transaminase / serine-glyoxylate transaminase / serine-pyruvate transaminase: AGXT.
  L-Serine <=> Glycine. L-Serine + Glyoxylate <=> Hydroxypyruvate + Glycine (R00588, EC 2.6.1.45). Catalysed by alanine-glyoxylate transaminase / serine-glyoxylate transaminase / serine-pyruvate transaminase: AGXT.
  L-Serine <=> D-Serine (R00589, EC 5.1.1.18). Catalysed by serine racemase: SRR (63826).
  L-Serine => L-Cysteine. L-Serine + Hydrogen sulfide <=> L-Cysteine + H2O (R00891, EC 4.2.1.22). Catalysed by cystathionine beta-synthase: CBS.
  D-Glycerate <=> Hydroxypyruvate. D-Glycerate + NAD+ <=> Hydroxypyruvate + NADH + H+ (R01388, EC 1.1.1.81). Catalysed by glyoxylate/hydroxypyruvate reductase: GRHPR (9380).
  D-Glycerate <=> Hydroxypyruvate. D-Glycerate + NADP+ <=> Hydroxypyruvate + NADPH + H+ (R01392, EC 1.1.1.79, 1.1.1.81). Catalysed by glyoxylate/hydroxypyruvate reductase: GRHPR.
  D-Glycerate => 2-Phospho-D-glycerate. D-Glycerate + ATP <=> 2-Phospho-D-glycerate + ADP (R08572, EC 2.7.1.165). Catalysed by glycerate 2-kinase: GLYCTK (132158).
  2-Phospho-D-glycerate <=> 3-Phospho-D-glycerate (R01518, EC 5.4.2.11). Catalysed by 2,3-bisphosphoglycerate-dependent phosphoglycerate mutase: PGAM4 (441531), PGAM1 (5223), PGAM2 (5224); bisphosphoglycerate/phosphoglycerate mutase: BPGM (669).

Compounds on the reference map, across all species
CO2; Ammonia; Pyruvate; Glycine; Glyoxylate; L-Aspartate; L-Serine; L-Tryptophan; L-Cysteine; Tetrahydrofolate; 2-Oxobutanoate; Choline; 5,10-Methylenetetrahydrofolate; Hydroxypyruvate; L-Threonine; 3-Phospho-D-glycerate; Sarcosine; D-Glycerate; L-Homoserine; Creatine; 5-Aminolevulinate; L-Aspartate 4-semialdehyde; Methylglyoxal; Trimethylamine; Betaine aldehyde; Guanidinoacetate; 2-Phospho-D-glycerate; Betaine; D-Serine; 1,3-Diaminopropane; O-Phospho-L-serine; N,N-Dimethylglycine; O-Phospho-L-homoserine; [Protein]-S8-aminomethyldihydrolipoyllysine; Aminoacetone; Lipoylprotein; L-Cystathionine; Phosphatidylserine; Dihydrolipoylprotein; 4-Phospho-L-aspartate; (R)-1-Aminopropan-2-ol; 3-Phosphonooxypyruvate; L-2,4-Diaminobutanoate; L-2-Amino-3-oxobutanoic acid; L-Allothreonine; Ectoine; N(gamma)-Acetyldiaminobutyrate; 5-Hydroxyectoine; N(alpha)-Acetyl-L-2,4-diaminobutyrate; (2S,3S)-2-Acetamido-3-hydroxy-4-aminobutyrate; 4-Amino-L-allothreonine

Modules complete in this genome
  Serine biosynthesis, glycerate-3P => serine (M00020)
  Cysteine biosynthesis, homocysteine + serine => cysteine (M00338)
  Creatine pathway (M00047)
  Betaine biosynthesis, choline => betaine (M00555)
  Glycine cleavage system (M00621)
  Betaine metabolism, animals, betaine => glycine (M00974)

Network elements
  Serine biosynthesis (N01608): 3-PGA -- PHGDH >> PSAT1 >> PSPH -> Ser
  Dihydrolipoamide dehydrogenase (N01610): Dihydrolipoyl-H -- DLD -> Lipoyl-H
  Glycine cleavage system (N01611): GCSH == (GLDC+AMT+DLD)
  Creatine pathway (N01612): Arg+Gly -- GATM >> GAMT -> Cr -- CK -> Crn
  Glycine cleavage system, Gly to MTHF (N01613): Gly+Lipoyl-H -- GLDC >> AMT -> MTHF+Dihydrolipoyl-H
  Betaine metabolism (N01789): GB -- BHMT >> DMGDH -> Sarcosine -- (SARDH,PIPOX) -> Gly
  Glycine metabolism, Ser to Gly (N01791): Ser+THF -- SHMT -> Gly+MTHF
  Demethylation of dimethylglycine (N01867): THF+DMG -- DMGDH -> MTHF+Sarcosine
  Demethylation of sarcosine (N01868): THF+Sarcosine -- SARDH -> MTHF+Gly

Drugs
  Phenelzine sulfate (USP); Tranylcypromine sulfate (USP); Safrazine hydrochloride (JAN); Toloxatone (INN); Brofaromine (INN); Moclobemide (USAN/INN); Befloxatone (INN); Iproniazid (INN); Isocarboxazid (INN); Clorgiline (INN); Caroxazone (USAN/INN); Nialamide (INN); Iproclozide (INN); Iproniazid phosphate; Phenelzine (BAN); Pirlindole (INN); Pirlindole hydrochloride; Tranylcypromine (INN)

Related pathways
  Glycolysis / Gluconeogenesis; Citrate cycle (TCA cycle); Purine metabolism; Alanine, aspartate and glutamate metabolism; Cysteine and methionine metabolism; Valine, leucine and isoleucine biosynthesis; Arginine and proline metabolism; D-Amino acid metabolism; Glycerophospholipid metabolism; Sphingolipid metabolism; Pyruvate metabolism; Glyoxylate and dicarboxylate metabolism; Propanoate metabolism; Porphyrin metabolism; Sulfur metabolism

References
  Nishizuka Y et al. [Cellular Functions and Metabolic Maps] (In Japanese) Tokyo Kagaku Dojin (1997)
  Kuhlmann AU and Bremer E. Osmotically regulated synthesis of the compatible solute ectoine in Bacillus pasteurii and related Bacillus spp. Appl Environ Microbiol 68:772-83 (2002) doi:10.1128/AEM.68.2.772-783.2002
  Canovas D et al. Role of Ngamma-acetyldiaminobutyrate as an enzyme stabilizer and an intermediate in the biosynthesis of hydroxyectoine. Appl Environ Microbiol 65:3774-9 (1999) doi:10.1128/AEM.65.9.3774-3779.1999
  Bursy J et al. Osmotically induced synthesis of the compatible solute hydroxyectoine is mediated by an evolutionarily conserved ectoine hydroxylase. J Biol Chem 282:31147-55 (2007) doi:10.1074/jbc.M704023200
  Garcia-Estepa R et al. The ectD gene, which is involved in the synthesis of the compatible solute hydroxyectoine, is essential for thermoprotection of the halophilic bacterium Chromohalobacter salexigens. J Bacteriol 188:3774-84 (2006) doi:10.1128/JB.00136-06
  Arevalo-Rodriguez M et al. FKBP12 controls aspartate pathway flux in Saccharomyces cerevisiae to prevent toxic intermediate accumulation. Eukaryot Cell 3:1287-96 (2004) doi:10.1128/EC.3.5.1287-1296.2004
  Rees WD and Hay SM. The biosynthesis of threonine by mammalian cells: expression of a complete bacterial biosynthetic pathway in an animal cell. Biochem J 309 ( Pt 3):999-1007 (1995) PMID:7639721
  Jacques SL et al. Characterization of yeast homoserine dehydrogenase, an antifungal target: the invariant histidine 309 is important for enzyme integrity. Biochim Biophys Acta 1544:28-41 (2001) doi:10.1016/S0167-4838(00)00203-X
  Chen X et al. Production of the neuromodulator H2S by cystathionine beta-synthase via the condensation of cysteine and homocysteine. J Biol Chem 279:52082-6 (2004) doi:10.1074/jbc.C400481200
